A KEGG ortholog group

Reactions catalysed
* L-Histidine <=> D-Histidine (R12313)

Pathways
* D-Amino acid metabolism (map00470)
* Metabolic pathways (map01100)

Modules
* Staphylopine biosynthesis, L-histidine => staphylopine (M00949)

Functional classification
* Enzymes > 5. Isomerases > 5.1  Racemases and epimerases > 5.1.1  Acting on amino acids and derivatives > 5.1.1.24  this ortholog

The ortholog described above: histidine racemase
KEGG ortholog K01780
Symbol: cntK
EC: 5.1.1.24

Cross-references
* COG: COG0253

References
* Ghssein G et al. Biosynthesis of a broad-spectrum nicotianamine-like metallophore in Staphylococcus aureus. Science 352:1105-9 (2016) doi:10.1126/science.aaf1018
